HrcA regulon
Bifidobacterium bifidum NCIMB 41171, RegPrecise 3

Biological process: Heat shock response
Effector: Heat shock
Regulator family: HrcA
Regulator locus tag: BbifN4_010100004769
Regulog: HrcA - Bifidobacteriaceae
Regulator type: Transcription factor
Regulation mode: repressor
Size: 4 genes in 3 operons
Method: comparative genomics reconstruction; positions are relative to the first gene's start codon

Regulated operons:
Operon groS
  Site: TTAGCAGTCGAGTTGGCAGAGTGCTAA at -150 (score 6.9)
  groS (BbifN4_010100007652): Heat shock protein 60 family co-chaperone GroES
Operon hrcA-dnaJ
  Site: TTAGCACTCAAGGGCAAAGAGTGCTAA at -152 (score 6.9)
  hrcA (BbifN4_010100004769): Heat-inducible transcription repressor HrcA
  dnaJ (BbifN4_010100004764): Chaperone protein DnaJ
Operon groL
  Sites: TTGGCACTCGGGCACCGAGAGTGCTAA at -142 (score 7.3); TTAGCACTCGGGGAGTGAGAGTGACAG at -107 (score 6.5)
  groL (BbifN4_010100002804): Heat shock protein 60 family chaperone GroEL
